Organism: Thermus thermophilus (strain ATCC 27634 / DSM 579 / HB8)

Member: tRNA (guanine-N(7)-)-methyltransferase, gene trmB (TTHA1619), UniProt Q5SHW1, EC 2.1.1.33
  guanosine(46) in tRNA + S-adenosyl-L-methionine = N(7)-methylguanosine(46) in tRNA + S-adenosyl-L-homocysteine [RHEA:42708]
  Function: Catalyzes the formation of N(7)-methylguanine at position 46 (m7G46) in tRNA.
  Evidence for the pathway: by sequence model

Pathway: N(7)-methylguanine-tRNA biosynthesis (trna modification) in Thermus thermophilus (strain ATCC 27634 / DSM 579 / HB8).
